inositol diphosphates biosynthesis

Organisms with evidence: Homo sapiens, Rattus norvegicus, Saccharomyces cerevisiae
Source: MetaCyc

Steps:
1. ATP + D-myo-inositol 1,3,4,5,6-pentakisphosphate => ADP + phytate + H+ (EC 2.7.1.158; RXN-7163)
   enzyme: inositol-1,3,4,5,6-pentakisphosphate 2-kinase [Homo sapiens], encoded by IPPK (Q9H8X2)
   enzyme: D-myo-inositol (1,3,4,5,6)-pentakisphosphate 2-kinase, gene not recorded (protein polyphosphate 2-kinase)
   enzyme: Ins(1,3,4,5,6)P5 2-kinase, gene not recorded; inhibited by Ca2+, potassium chloride
   enzyme: inositol (1,3,4,5,6)-pentakisphosphate 2-kinase [Saccharomyces cerevisiae], encoded by IPK1 (YDR315C)
   enzyme: inositol (1,3,4,5,6)-pentakisphosphate 2-kinase [Arabidopsis thaliana], encoded by IPK1
2. phytate + ATP => 1D-myoinositol 5-diphosphate 1,2,3,4,6-pentakisphosphate + ADP (EC 2.7.4.21; 2.7.1.152-RXN)
   enzyme: inositol hexakisphosphate 5-kinase [Homo sapiens], encoded by IP6K1 (Q92551); located in cytosol, nuclear lumen
   enzyme: inositol hexakisphosphate kinase [Homo sapiens], encoded by IP6K2 (TCCCIA00113); located in nuclear lumen
   enzyme: inositol hexakisphosphate kinase [Homo sapiens], encoded by IP6K3 (Q96PC2); located in cytosol
3. ATP + 1D-myoinositol 5-diphosphate 1,2,3,4,6-pentakisphosphate => ADP + 1D-myo-inositol 1,5-bis(diphosphate) 2,3,4,6-tetrakisphosphate (EC 2.7.4.24; 2.7.4.24-RXN)
   enzyme: 5-diphosphoinositol-pentakisphosphate 1-kinase, gene not recorded (protein inositol hexakisphosphate/diphosphoinositol-pentakisphosphate kinase 2)
   enzyme: 5-diphosphoinositol-pentakisphosphate 1-kinase [Homo sapiens], encoded by PPIP5K1 (Q6PFW1); located in cytosol
   enzyme: 5-diphosphoinositol-pentakisphosphate 1-kinase [Homo sapiens], encoded by PPIP5K2
4. ATP + phytate => ADP + 1D-myo-inositol 1-diphosphate 2,3,4,5,6-pentakisphosphate (EC 2.7.4.24; RXN-10972)
   enzyme: inositol hexakisphosphate 1-kinase [Homo sapiens], encoded by PPIP5K1 (Q6PFW1); located in cytosol
   enzyme: inositol hexakisphosphate 1-kinase, gene not recorded (protein inositol hexakisphosphate/diphosphoinositol-pentakisphosphate kinase 2)
   enzyme: inositol hexakisphosphate 1-kinase [Homo sapiens], encoded by PPIP5K2
   follows step 1
5. 1D-myo-inositol 1-diphosphate 2,3,4,5,6-pentakisphosphate + ATP => 1D-myo-inositol 1,5-bis(diphosphate) 2,3,4,6-tetrakisphosphate + ADP (EC 2.7.4.21, 2.7.4.24; RXN-10974)
   enzyme: 1-diphosphoinositol pentakisphosphate 5-kinase [Homo sapiens], encoded by IP6K1 (Q92551); located in cytosol, nuclear lumen
   enzyme: 1-diphosphoinositol pentakisphosphate 5-kinase [Homo sapiens], encoded by IP6K3 (Q96PC2); located in cytosol
   enzyme: 1-diphosphoinositol pentakisphosphate 5-kinase [Homo sapiens], encoded by IP6K2 (TCCCIA00113); located in nuclear lumen
6. D-myo-inositol 1,3,4,5,6-pentakisphosphate + ATP => a diphospho-1D-myo-inositol tetrakisphosphate + ADP (EC 2.7.1.-; RXN-4941)
   enzyme: inositol-1,3,4,5,6-pentakisphosphate kinase [Homo sapiens], encoded by IPMK (Q8NFU5); located in nuclear lumen

Genes (8): IPPK, IPK1, IP6K1, IP6K2, IP6K3, PPIP5K1, PPIP5K2, IPMK

Identifier: PWY-6369
Synonyms: diphosphorylated inositol polyphosphates biosynthesis; inositol pyrophosphates biosynthesis
Pathway class: Cyclitol Biosynthesis
Part of: superpathway of inositol phosphate compounds
Expected taxonomic range: Eukaryota
References: PMID 16429326, 19326391, 10777568, 15936174, 11956213, 12828642, 8343137, 18981179, 11851397, 13678580, 8382679, 11337497, 17412958, 15533939, 15316027, 15342793, 10827188, 11226235, 11502751, 12391334, 15665079, 10574768, 8440693, 15561716

Summary:
In the early 1990s, two groups working independently discovered a novel subgroup of the inositol phosphate signaling family in which diphosphate groups are added to D-myo-inositol 1,3,4,5,6-pentakisphosphate and 1D-myo-inositol 1,2,3,4,5,6-hexakisphosphate [PMID 8440693, 8382679], forming compounds that are now known as "inositol pyrophosphates" or "diphosphoinositol polyphosphates" [PMID 16429326]. These molecules have been reported to be involved in the regulation of vesicle trafficking [PMID 12391334], transcription [PMID 12828642], chemotaxis [PMID 13678580], telomere maintenance [PMID 15561716, 15665079], apoptosis [PMID 15533939, 11337497], and DNA repair [PMID 11851397], and to mediate environmental stress responses [PMID 11956213, 15316027, 15342793, 15936174].

The concentration of the molecules appear to be tightly regulated with an extremely rapid turnover [PMID 19326391]. By inhibiting the enzymes that remove the pyrophosphate groups (encoded by NUDT3, NUDT4, NUDT10 and NUDT11) it was possible to calculate that their cellular pools were normally turning over at least 10 times every 40 min [PMID 8343137].

The pathway that leads to the biosynthesis of inositol pyrophosphates has been illucidated. Two main classes of enzymes are involved in yeast and mammals: 5-kinases (encoded in mammals by IP6K1, IP6K2 and IP6K3, and in yeast by KcsI) [PMID 10574768, 11502751] and 1/3 kinases (encoded in mammals by PPIP5K1 and PPIP5K2 and in yeast by Vip1) [PMID 17412958, 18981179].

All of these enzymes can phosphorylate 1D-myo-inositol 1,2,3,4,5,6-hexakisphosphate, generating either 1D-myoinositol 5-diphosphate 1,2,3,4,6-pentakisphosphate (in the case of IP6K) or a mixture of 1D-myo-inositol 1-diphosphate 2,3,4,5,6-pentakisphosphate and 1D-myo-inositol 3-diphosphate 1,2,4,5,6-pentakisphosphate (in the case of PPIP5K). These compounds, which contain a single pyrophosphate, are also known simply as InsP7. In addition, each enzyme class can continue to phosphorylate the product of the other enzyme class, resulting in a mixture of 1D-myo-inositol 1,5-bis(diphosphate) 2,3,4,6-tetrakisphosphate and 3,5-bisdiphosphoinositol-1D-myo-inositol 2,3,4,6-tetrakisphosphate, also known as InsP8 [PMID 18981179].

Another inositol pyrophosphate that is found in cells is a diphospho-1D-myo-inositol tetrakisphosphate, whose exact stereomeric structure has not been defined yet. This compound is synthesized from D-myo-inositol 1,3,4,5,6-pentakisphosphate by the three IP6K [PMID 10827188], as well as the inositol 1,3,4,6-tetrakisphosphate 5-kinase (IPMK) [PMID 11226235].
